Clobutinol
KEGG drug group DG01082

[Members]
D07716  Clobutinol (INN)
D01608  Clobutinol Hydrochloride (JAN)

[Comment]
ATC code: R05DB03
